Pathway figure: Genomics-based reconstruction of pathways involved in the utilization of monosaccharide derivatives
Paper: Integrative genomic reconstruction reveals heterogeneity in carbohydrate utilization across human gut bifidobacteria. Aleksandr A. Arzamasov, et al. bioRxiv. 2025 May 17;NA(NA). PMC11245093, F4
Text mining of the figure suggests these Homo sapiens genes: MIP, FRK, PGD, RPE, NAGA

Caption: a, Gene clusters potentially driving D-glucuronate (GlcA) utilization by Bl. infantis JG_Bg463 and glucuronide (GluA) utilization by B. breve Bg41721_1C11. Orthologous genes are linked, and the link color represents the sequence identity between corresponding protein products. b, Reconstructed D-glucuronate and glucuronide utilization pathways. c, Growth curves of selected Bifidobacterium strains in MRS-AC supplemented with 1% D-glucuronic acid. Data represent the mean ± s.d. of three biological replicates. d, Gene clusters potentially driving the utilization of (i) sugar alcohols D-mannitol (Mtl), D-sorbitol (Stl), and myo-inositol (Ino), (ii) sugar acids D-gluconate (Gco) and D-galactonate (Glt), (iii) L-ascorbate (Asc). e, Reconstructed utilization pathways for monosaccharide derivatives. f, Gene cluster (nan) driving sialic acid (Neu5Ac) utilization by B. breve strains. g, Neu5Ac utilization pathway in B. breve. h, Growth curves of selected B. breve strains in MRS-AC supplemented with 1% N-acetylneuraminic acid. Data represent the mean ± s.d. of three biological replicates
